N-acetylneuraminate degradation in Shigella flexneri serotype 5b (strain 8401)

Class: Amino-sugar metabolism

Sub-pathway: D-fructose 6-phosphate from N-acetylneuraminate
Step 1 of 5: N-acetylneuraminate lyase, gene nanA (SFV_3250), UniProt Q0T065, EC 4.1.3.3
  aceneuramate = aldehydo-N-acetyl-D-mannosamine + pyruvate [RHEA:23296]
  Location: Cytoplasm
  Function: Catalyzes the reversible aldol cleavage of N-acetylneuraminic acid (sialic acid; Neu5Ac) to form pyruvate and N-acetylmannosamine (ManNAc) via a Schiff base intermediate.
  Evidence for the pathway: by sequence model
Step 2 of 5: N-acetylmannosamine kinase, gene nanK (SFV_3247), UniProt Q0T068, EC 2.7.1.60
  an N-acyl-D-mannosamine + ATP = an N-acyl-D-mannosamine 6-phosphate + ADP + H(+) [RHEA:23832]
  Function: Catalyzes the phosphorylation of N-acetylmannosamine (ManNAc) to ManNAc-6-P.
  Evidence for the pathway: by sequence model
Step 3 of 5: N-acetylmannosamine-6-phosphate 2-epimerase, gene nanE (SFV_3248), UniProt Q0T067, EC 5.1.3.9
  an N-acyl-D-mannosamine 6-phosphate => an N-acyl-D-glucosamine 6-phosphate [RHEA:23932]
  aldehydo-N-acetyl-D-mannosamine 6-phosphate => N-acetyl-D-glucosamine 6-phosphate [RHEA:25257]
  Evidence for the pathway: by sequence model
Step 5 of 5: Glucosamine-6-phosphate deaminase, gene nagB (SFV_0653), UniProt Q0T6S6, EC 3.5.99.6
  alpha-D-glucosamine 6-phosphate + H2O = beta-D-fructose 6-phosphate + NH4(+) [RHEA:12172]
  Regulation: Allosterically activated by N-acetylglucosamine 6-phosphate (GlcNAc6P).
  Evidence for the pathway: by sequence model
